Pathway: L-methionine biosynthesis via de novo pathway
Organism: Desulfitobacterium hafniense (strain DSM 10664 / DCB-2)

Class: Amino-acid biosynthesis

Sub-pathway: O-acetyl-L-homoserine from L-homoserine
Step 1 of 1: Homoserine O-acetyltransferase, gene metAA (Dhaf_4581), UniProt B8FWT4, EC 2.3.1.31
  L-homoserine + acetyl-CoA = O-acetyl-L-homoserine + CoA [RHEA:13701]
  Location: Cytoplasm
  Function: Transfers an acetyl group from acetyl-CoA to L-homoserine, forming acetyl-L-homoserine.
  Evidence for the pathway: by sequence model
